Organism: Homo sapiens
Source: miRTarBase
Content: experimentally tested microRNA to target interactions; genes are those of the organism named

Repressed targets with strong evidence (2):
- MMP9 (matrix metallopeptidase 9): ELISA, Western blot; PMID 26191138
- MMP2 (matrix metallopeptidase 2): ELISA, Western blot; PMID 26191138

Weak evidence from HITS-CLIP, PMID 19536157 (8):
RPL24, SETD7, SMAD5, ZNF597, TRAF1, CKS2, VTI1A, MMD

Weak evidence from HITS-CLIP, PMID 21572407 (1):
- SUCO (SUN domain containing ossification factor)

Weak evidence from HITS-CLIP, PMID 23313552 (10):
ZNF70 OR7D2 LDHA TNRC6B ABHD18 CPS1 PTPN14 HYCC2 ITPRIPL2 CEMIP2

Weak evidence from HITS-CLIP, PMID 23706177 (1):
KCNE4

Weak evidence from HITS-CLIP, PMID 23824327 (25):
- CDC14B (cell division cycle 14B)
- CREG2 (cellular repressor of E1A stimulated genes 2)
- DDR2 (discoidin domain receptor tyrosine kinase 2)
- ELP2 (elongator acetyltransferase complex subunit 2)
- GOLIM4 (golgi integral membrane protein 4)
- HHIP (hedgehog interacting protein)
- HOXD4 (homeobox D4)
- KCNJ13 (potassium inwardly rectifying channel subfamily J member 13)
- LINC00598 (long independently transcribed non-coding RNA 598)
- LONRF2 (LON peptidase N-terminal domain and ring finger 2)
- MAGEB4 (MAGE family member B4)
- NEK1 (NIMA related kinase 1)
- NRXN1 (neurexin 1)
- NUDT3 (nudix hydrolase 3)
- ONECUT3 (one cut homeobox 3)
- SLC30A4 (solute carrier family 30 member 4)
- SLC35B3 (solute carrier family 35 member B3)
- SORD (sorbitol dehydrogenase)
- SPATA12 (spermatogenesis associated 12)
- TRPM7 (transient receptor potential cation channel subfamily M member 7)
- UNC93A (unc-93 homolog A)
- USP6NL (USP6 N-terminal like)
- UTP15 (UTP15 small subunit processome component)
- ZMAT4 (zinc finger matrin-type 4)
- ZNF581 (zinc finger protein 581)

Weak evidence from PAR-CLIP, HITS-CLIP, PMID 21572407 (1):
AP1AR

Weak evidence from PAR-CLIP, PMID 20371350 (6):
INSIG1, SACS, NUP50, H1-6, RRP1B, SLC16A1

Weak evidence from PAR-CLIP, PMID 21572407 (20):
- ANXA5 (annexin A5)
- BTN3A3 (butyrophilin subfamily 3 member A3)
- CBX1 (chromobox 1)
- CMIP (c-Maf inducing protein)
- CXCL10 (C-X-C motif chemokine ligand 10)
- DCUN1D1 (defective in cullin neddylation 1 domain containing 1)
- E2F3 (E2F transcription factor 3)
- F2RL3 (F2R like thrombin or trypsin receptor 3)
- FRS2 (fibroblast growth factor receptor substrate 2)
- G3BP2 (G3BP stress granule assembly factor 2)
- GNB1 (G protein subunit beta 1)
- KMT2D (lysine methyltransferase 2D)
- LCOR (ligand dependent nuclear receptor corepressor)
- LEPROT (leptin receptor overlapping transcript)
- OTX1 (orthodenticle homeobox 1)
- PNRC2 (proline rich nuclear receptor coactivator 2)
- SNRPB2 (small nuclear ribonucleoprotein polypeptide B2)
- TMEM117 (transmembrane protein 117)
- XIAP (X-linked inhibitor of apoptosis)
- YWHAQ (tyrosine 3-monooxygenase/tryptophan 5-monooxygenase activation protein theta)

Weak evidence from PAR-CLIP, PMID 22012620 (9):
- POLR3K (RNA polymerase III subunit K)
- SLC35G1 (solute carrier family 35 member G1)
- KMT2B (lysine methyltransferase 2B)
- REST (RE1 silencing transcription factor)
- CCN1 (cellular communication network factor 1)
- ELK4 (ETS transcription factor ELK4)
- WNK1 (WNK lysine deficient protein kinase 1)
- FGF2 (fibroblast growth factor 2)
- FEZ2 (fasciculation and elongation protein zeta 2)

Weak evidence from PAR-CLIP, PMID 22100165 (10):
ARHGEF28 GMFB HNRNPA2B1 KLRC4 MAPK6 SLC35A1 SMC3 SOX12 TCEANC TPST2

Weak evidence from PAR-CLIP, PMID 23446348 (11):
- PSAT1 (phosphoserine aminotransferase 1)
- IGF1 (insulin like growth factor 1)
- FEM1B (fem-1 homolog B)
- PRNP (prion protein (Kanno blood group))
- VHL (von Hippel-Lindau tumor suppressor)
- CEP104 (centrosomal protein 104)
- H2BC7 (H2B clustered histone 7)
- H3-4 (H3.4 histone, cluster member)
- DUSP5 (dual specificity phosphatase 5)
- H2AC21 (H2A clustered histone 21)
- SMAD4 (SMAD family member 4)

Weak evidence from PAR-CLIP, PMID 23592263 (9):
ATP6V0A2, CTSV, CYP8B1, MYC, PPP1CC, YWHAE, ZNF639, ZNF669, ZNF788P

Weak evidence from PAR-CLIP, PMID 24398324 (3):
QKI, RPRD2, SFT2D2

Weak evidence from PAR-CLIP, PMID 26701625 (3):
- PIK3R1 (phosphoinositide-3-kinase regulatory subunit 1)
- RHBDD1 (rhomboid domain containing 1)
- ZNF436 (zinc finger protein 436)

Weak evidence from PAR-CLIP, PMID 27292025 (8):
CDR1, TTL, NOL9, TNFRSF10B, MAP2K6, SRRD, ABHD12, SIRT3

microRNA: hsa-miR-302a-5p
